Bicuculline
Rattus norvegicus, Comparative Toxicogenomics Database, MeSH D001640

Bicuculline results in decreased expression of mRNA:
- Gabra1, Gabrb3, Gabrg1 (PMID 9600394)
- Gria2 (PMID 22262897)

Bicuculline results in increased phosphorylation of protein:
- Creb1 (PMID 22534176)
- Mecp2 (PMID 22262897)

Bicuculline results in decreased expression of protein:
- Gria2 (PMID 22262897)

Bicuculline results in increased expression of mRNA:
- Mecp2 (PMID 22262897)

Interactions in context:
- Bicuculline inhibits the reaction [Propofol results in decreased expression of ARC protein] (PMID 18946287)
- Bicuculline inhibits the reaction [gamma-Aminobutyric Acid results in increased activity of [GABRA1 protein binds to GABRB1 protein]] (PMID 1977069)
- Bicuculline inhibits the reaction [methylmercuric chloride promotes the reaction [gamma-Aminobutyric Acid results in increased activity of [GABRA1 protein binds to GABRB2 protein binds to GABRG2 protein]]] (PMID 27720918)
- Bicuculline inhibits the reaction [methylmercuric chloride promotes the reaction [gamma-Aminobutyric Acid results in increased activity of [GABRA6 protein binds to GABRB2 protein binds to GABRG2 protein]]] (PMID 27720918)
- Bicuculline affects the reaction [bisphenol A affects the secretion of GNRH1 protein] (PMID 26950200)
- Bicuculline promotes the reaction [manganese chloride results in increased secretion of GNRH1 protein] (PMID 18603625)
- Bicuculline results in decreased expression of and results in decreased localization of GRIA1 protein (PMID 19674091)
- Bicuculline promotes the reaction [MECP2 protein binds to GRIA2 promoter] (PMID 22262897)
- Bicuculline results in decreased expression of and results in decreased localization of GRIA2 protein (PMID 19674091)
- MECP2 protein affects the reaction [Bicuculline results in decreased expression of GRIA2 protein] (PMID 22262897)
- [Bicuculline co-treated with 4-Aminopyridine] affects the localization of HDAC5 protein (PMID 15773917)
- Bicuculline inhibits the reaction [methyl tert-butyl ether results in decreased phosphorylation of MAPK1 protein] (PMID 19344668)
- Bicuculline inhibits the reaction [methyl tert-butyl ether results in decreased phosphorylation of MAPK3 protein] (PMID 19344668)
- 2-(2-amino-3-methoxyphenyl)-4H-1-benzopyran-4-one inhibits the reaction [[Bicuculline co-treated with 4-Aminopyridine] affects the localization of NCOR2 protein] (PMID 15773917)
- [Bicuculline co-treated with 4-Aminopyridine] affects the localization of NCOR2 protein (PMID 15773917)
- KN 62 inhibits the reaction [[Bicuculline co-treated with 4-Aminopyridine] affects the localization of NCOR2 protein] (PMID 15773917)
- STO 609 inhibits the reaction [[Bicuculline co-treated with 4-Aminopyridine] affects the localization of NCOR2 protein] (PMID 15773917)
- Bicuculline inhibits the reaction [Propofol inhibits the reaction [Vincristine results in decreased susceptibility to NGF protein]] (PMID 11991087)
- Bicuculline inhibits the reaction [Thiopental inhibits the reaction [Vincristine results in decreased susceptibility to NGF protein]] (PMID 11991087)
- Bicuculline inhibits the reaction [oxytocin, Thr(4)-Gly(7)- results in increased activity of OXTR protein] (PMID 11069593)
- [Bicuculline co-treated with 4-Aminopyridine] promotes the reaction [Alitretinoin results in increased activity of RARA protein] (PMID 15773917)
- Dizocilpine Maleate inhibits the reaction [[Bicuculline co-treated with 4-Aminopyridine] promotes the reaction [Alitretinoin results in increased activity of RARA protein]] (PMID 15773917)
- KN 62 inhibits the reaction [[Bicuculline co-treated with 4-Aminopyridine] promotes the reaction [Alitretinoin results in increased activity of RARA protein]] (PMID 15773917)
- STO 609 inhibits the reaction [[Bicuculline co-treated with 4-Aminopyridine] promotes the reaction [Alitretinoin results in increased activity of RARA protein]] (PMID 15773917)
- RYR1 results in increased susceptibility to Bicuculline (PMID 22534176)
- RYR2 results in increased susceptibility to Bicuculline (PMID 22534176)
- Bicuculline promotes the reaction [Reserpine affects the activity of TH protein] (PMID 1981253)
- Bicuculline promotes the reaction [Reserpine results in increased expression of TH mRNA] (PMID 1981253)

Effects on cell and tissue processes:
- Bicuculline inhibits the reaction [Propofol inhibits the reaction [Kainic Acid results in increased apoptotic chromosome condensation]], in Spinal Cord, Cells, Cultured (PMID 26947011)
- Bicuculline promotes the reaction [Kainic Acid results in increased apoptotic chromosome condensation], in Spinal Cord, Cells, Cultured (PMID 26947011)
- [(3R)-((2,3-dihydro-5-methyl-3-((4-morpholinyl)methyl)pyrrolo-(1,2,3-de)-1,4-benzoxazin-6-yl)(1-naphthalenyl))methanone co-treated with Bicuculline] inhibits the reaction [Magnesium affects cellular calcium ion homeostasis], in Hippocampus, Neurons, Cells, Cultured (PMID 27262380)
- Bicuculline promotes the reaction [[Botulinum Toxins, Type A results in increased cellular response to molecule of bacterial origin] which results in increased uptake of Botulinum Toxins, Type A], in Embryo, Mammalian, Cerebral Cortex, Neurons, Cells, Cultured (PMID 32088326)
- Bicuculline affects chemical synaptic transmission, in Dentate Gyrus (PMID 12694808)
- Bicuculline inhibits the reaction [Labetalol affects chemical synaptic transmission], in Periaqueductal Gray (PMID 18262504)
- Bicuculline inhibits the reaction [methylmercuric chloride promotes the reaction [gamma-Aminobutyric Acid results in increased gamma-aminobutyric acid signaling pathway]], in Oocytes (PMID 27720918)
- Bicuculline affects inhibitory postsynaptic potential, in Neocortex, Neurons (PMID 3309263)
- Bicuculline inhibits the reaction [[oxytocin, Thr(4)-Gly(7)- results in increased activity of OXTR protein] which results in increased inhibitory postsynaptic potential], in CA1 Region, Hippocampal, Pyramidal Cells (PMID 11069593)
- Bicuculline inhibits the reaction [Propofol results in increased inhibitory postsynaptic potential], in Solitary Nucleus, Neurons (PMID 19559683)
- Bicuculline inhibits the reaction [QX-314 results in increased inhibitory postsynaptic potential], in Corpus Striatum, Neurons (PMID 8105549)
- Bicuculline results in decreased inhibitory postsynaptic potential, in Central Nervous System, Neurons, Cells, Cultured (PMID 8884763)
- Bicuculline inhibits the reaction [[Ethanol co-treated with Penicillamine] results in decreased locomotion involved in locomotory behavior], in Ventral Tegmental Area (PMID 23643753)
- Bicuculline results in increased locomotion involved in locomotory behavior, in Ventral Tegmental Area (PMID 23643753)
- [Ethanol co-treated with Bicuculline] results in increased locomotion involved in locomotory behavior, in Ventral Tegmental Area (PMID 23643753)
- Bicuculline inhibits the reaction [(3R)-((2,3-dihydro-5-methyl-3-((4-morpholinyl)methyl)pyrrolo-(1,2,3-de)-1,4-benzoxazin-6-yl)(1-naphthalenyl))methanone results in decreased memory], in Central Amygdaloid Nucleus (PMID 26368844)
- Bicuculline inhibits the reaction [Muscimol promotes the reaction [(3R)-((2,3-dihydro-5-methyl-3-((4-morpholinyl)methyl)pyrrolo-(1,2,3-de)-1,4-benzoxazin-6-yl)(1-naphthalenyl))methanone results in decreased memory]], in Central Amygdaloid Nucleus (PMID 26368844)
- Bicuculline results in increased monoatomic ion transport, in Central Nervous System, Neurons, Cells, Cultured (PMID 8884763)
- Bicuculline results in increased negative regulation of GABA-A receptor activity, in Dorsal Raphe Nucleus (PMID 27114535)
- Bicuculline inhibits the reaction [Sevoflurane results in increased negative regulation of transmission of nerve impulse], in CA1 Region, Hippocampal (PMID 9059206)
- Bicuculline inhibits the reaction [Rhodopsin results in increased positive regulation of inhibitory postsynaptic potential], in Dorsal Raphe Nucleus, Serotonergic Neurons (PMID 27114535)
- Bicuculline inhibits the reaction [Rhodopsin results in increased positive regulation of inhibitory postsynaptic potential], in Dorsal Raphe Nucleus, GABAergic Neurons (PMID 27114535)
- Bicuculline inhibits the reaction [gamma-Aminobutyric Acid affects regulation of membrane potential], in Corpus Striatum, Neurons (PMID 1666654)
- Bicuculline inhibits the reaction [Propofol results in decreased regulation of membrane potential], in Spinal Nerve Roots, Motor Neurons (PMID 15281502)
- Bicuculline results in decreased spike train, in Brain, Neurons (PMID 29432603)
